Type: synthetic organic

Targets:
- cathepsin H [CTSH] (inhibitor, inhibition; pKi 7.4; human; PMID 16290936)
- cathepsin K [CTSK] (inhibitor, inhibition; pKi 8.7; human; PMID 16290936)

Ligand: compound 1b [PMID: 16290936]